iCstr1054FB23 (BioModels MODEL2304270001): Reactions with no subsystem (part 7 of 8)
Organism: Corynebacterium striatum
1228 reactions and 418 genes.

900. Murein polymerizing transglycosylase 2 (three linked units)
   Two linked disacharide pentapeptide murein units (uncrosslinked, middle of chain) + Undecaprenyl-diphospho-N-acetylmuramoyl-(N-acetylglucosamine)-L-ala-D-glu-meso-2,6-diaminopimeloyl-D-ala-D-ala -> Three linked disacharide pentapeptide murein units (uncrosslinked, middle of chain) + Undecaprenyl diphosphate  (default)
   Genes: I6I11_09085 or I6I11_10225 or (I6I11_09085 and I6I11_10225) or (I6I11_09085 and I6I11_04675) or (I6I11_09085 and I6I11_10225 and I6I11_04675)
   MetaNetX MNXR143250

901. Murein crosslinking transpeptidase 1A:(A2pm->D-ala) (periplasm)
   Three linked disacharide pentapeptide murein units (uncrosslinked, middle of chain) -> 2 D-Alanine + Three disacharide linked murein units (pentapeptide crosslinked tetrapeptide (A2pm->D-ala) tetrapeptide corsslinked tetrapeptide (A2pm->D-ala)) (middle of chain)  (default)
   Genes: I6I11_09360 or I6I11_10225
   MetaNetX MNXR143205

902. Murein D,D-carboxypeptidase (murein5px4px4p) (periplasm), EC 3.4.16.4
   H2O + Three disacharide linked murein units (pentapeptide crosslinked tetrapeptide (A2pm->D-ala) tetrapeptide corsslinked tetrapeptide (A2pm->D-ala)) (middle of chain) -> D-Alanine + Three disacharide linked murein units (tetrapeptide crosslinked tetrapeptide (A2pm->D-ala) & tetrapeptide corsslinked tetrapeptide (A2pm->D-ala)) (middle of chain)  (default)
   MetaNetX MNXR143207

903. Murein D,D-endopeptidase (murein4px4px4p) (periplasm)
   H2O + Three disacharide linked murein units (tetrapeptide crosslinked tetrapeptide (A2pm->D-ala) & tetrapeptide corsslinked tetrapeptide (A2pm->D-ala)) (middle of chain) -> Three disacharide linked murein units (tetrapeptide crosslinked tetrapeptide (A2pm->D-ala), one uncrosslinked tetrapaptide) (middle of chain)  (default)
   Genes: I6I11_13610 or I6I11_02360 or I6I11_04790
   MetaNetX MNXR143211

904. Murein lytic transglycosylase (murein4px4p4p) (periplasm)
   Three disacharide linked murein units (tetrapeptide crosslinked tetrapeptide (A2pm->D-ala), one uncrosslinked tetrapaptide) (middle of chain) -> N-Acetyl-D-glucosamine(anhydrous)N-Acetylmuramyl-tetrapeptide + Two disacharide linked murein units, tetrapeptide corsslinked tetrapeptide (A2pm->D-ala) (middle of chain)  (default)
   Genes: I6I11_03040
   MetaNetX MNXR143248

905. Murein D,D-endopeptidase (murein4px4p) (periplasm)
   H2O + Two disacharide linked murein units, tetrapeptide corsslinked tetrapeptide (A2pm->D-ala) (middle of chain) -> Two linked disacharide tetrapeptide murein units (uncrosslinked, middle of chain)  (default)
   Genes: I6I11_13610 or I6I11_02360 or I6I11_04790
   MetaNetX MNXR143210

906. NAD diphosphatase, peroxisomal
   H2O + NAD+ <-> AMP + NMN + 2 H+  (default)
   Genes: I6I11_01610

907. NADH dehydrogenase (ubiquinone-8 )
   H+ + NADH + Ubiquinone-8 -> NAD+ + Ubiquinol-8  (default)
   Genes: I6I11_02585
   Rhea 29107, 29108; MetaNetX MNXR101872

908. NADH hydratase
   H2O + NADH -> (R)-NADHX  (default)
   Genes: none (spontaneous)

909. NADHX epimerase
   Adenosine 5'-(3-{5-[(2S)-5-carbamoyl-2-hydroxy-3,4-dihydropyridin-1-yl]-5-deoxy-?-D-ribofuranosyl} dihydrogen diphosphate) <-> (R)-NADHX  (default)
   Genes: I6I11_08585

910. NADH peroxidase, EC 1.11.1.1
   Hydrogen peroxide + H+ + NADH -> 2 H2O + NAD+  (default)
   Genes: I6I11_03725
   Rhea 18509, 18510; KEGG R00090; MetaNetX MNXR101879

911. NADHX dehydratase
   ADP + Adenosine 5'-(3-{5-[(2S)-5-carbamoyl-2-hydroxy-3,4-dihydropyridin-1-yl]-5-deoxy-?-D-ribofuranosyl} dihydrogen diphosphate) -> AMP + H+ + NADH + Phosphate  (default)
   Genes: I6I11_08585

912. NADPH hydratase
   H2O + NADPH -> (R)-NADPHX  (default)
   Genes: none (spontaneous)

913. NADPHX epimerase
   (R)-NADPHX <-> (S)-NADPHX  (default)
   Genes: I6I11_08585

914. NADPHX dehydratase
   ADP + (S)-NADPHX -> AMP + H+ + NADPH + Phosphate  (default)
   Genes: I6I11_08585

915. NADPH Quinone Reductase (Ubiquinone-8)
   H+ + NADPH + Ubiquinone-8 -> NADP+ + Ubiquinol-8  (default)
   Genes: I6I11_02240
   Rhea 29111, 29112; MetaNetX MNXR101891

916. NAabc
   ATP + H2O + Sodium -> ADP + H+ + Sodium + Phosphate  (default)
   Genes: I6I11_03410

917. Sodium transport out via ABC system, EC 3.6.3.15, 3.6.3.7
   ATP + H2O + Sodium -> ADP + H+ + Sodium + Phosphate  (default)
   Genes: I6I11_07185
   Rhea 14633, 14634; MetaNetX MNXR101802

918. Sodium proton antiporter  HNA is 11
   H+ (h_e) + Sodium (na1_c) -> H+ (h_c) + Sodium (na1_e)  (default)
   Genes: I6I11_07105 or I6I11_07110 or I6I11_07125 or I6I11_07450 or I6I11_10060 or I6I11_04335
   Rhea 29419, 29420; MetaNetX MNXR101803

919. Sodium proton antiporter (H:NA is 2)
   2 H+ (h_e) + Sodium (na1_c) -> 2 H+ (h_c) + Sodium (na1_e)  (default)
   Genes: I6I11_07105 or (I6I11_07125 and I6I11_04335)
   Rhea 29251, 29252; MetaNetX MNXR101915

920. Ammomnium proton dissociation
   H+ + Ammonia <-> Ammonium  (default)
   Genes: none (spontaneous)
   MetaNetX MNXR101948

921. Ammonia reversible transport
   Ammonium (nh4_e) <-> Ammonium (nh4_c)  (default)
   Genes: I6I11_04305
   Rhea 28747, 28748; MetaNetX MNXR101950

922. Ammonia transport via diffusion (extracellular to periplasm)
   Ammonium (nh4_e) <-> Ammonium (nh4_p)  (default)
   Genes: none (spontaneous)
   Rhea 28747, 28748; MetaNetX MNXR101950

923. Ammonia reversible transport (periplasm)
   Ammonium (nh4_p) <-> Ammonium (nh4_c)  (default)
   Genes: none (spontaneous)
   Rhea 28747, 28748; MetaNetX MNXR101950

924. Nickel transport via ABC system, EC 3.6.3.24
   ATP + H2O + Nickel -> ADP + H+ + Nickel + Phosphate  (default)
   Genes: I6I11_13245 or I6I11_05590 or I6I11_06035 or (I6I11_05590 and I6I11_06030 and I6I11_06035)
   Rhea 15557, 15558; MetaNetX MNXR101959

925. Nitronate Monooxygenase
   Ethanolamine + Reduced FMN + O2 -> Acetaldehyde + FMN C17H19N4O9P + Nitrite + 4 H+  (default)
   Genes: I6I11_00430

926. Nitrate transport via diffusion (extracellular to periplasm)
   Nitrate (no3_e) <-> Nitrate (no3_p)  (default)
   Rhea 34923, 34924; MetaNetX MNXR101992

927. NADH oxidase, EC 1.6.3.1, 1.6.3.3
   H+ + NADH + O2 -> Hydrogen peroxide + NAD+  (default)
   Genes: I6I11_12610
   Rhea 11264, 11265; KEGG R07171; MetaNetX MNXR102010

928. Naphthoate synthase, EC 4.1.3.36
   O-Succinylbenzoyl-CoA -> CoA + 1,4-Dihydroxy-2-naphthoate  (default)
   Genes: I6I11_08695 or I6I11_11115
   Rhea 15525, 15526; KEGG R04150; MetaNetX MNXR102012

929. 1,4-dihydroxy-2-naphthoate octaprenyltransferase
   1,4-Dihydroxy-2-naphthoate + All-trans-Octaprenyl diphosphate -> 2-Demethylmenaquinone 8 + CO2 + 2 H+ + Diphosphate  (default)
   Genes: I6I11_11070
   MetaNetX MNXR97406

930. 5'-nucleotidase (dIMP)
   DIMP C10H12N4O7P + H2O -> Deoxyinosine + Phosphate  (default)
   Rhea 29383, 29384; MetaNetX MNXR102031

931. Nucleoside triphosphate pyrophosphorylase (datp), EC 3.6.1.19, 3.6.1.9
   DATP + H2O -> DAMP + H+ + Diphosphate  (default)
   Genes: I6I11_00560 or I6I11_04985
   Rhea 28334, 28335; MetaNetX MNXR97173

932. Nucleoside triphosphate tripolyhydrolase
   GTP + H2O -> Guanosine + Inorganic triphosphate  (default)
   Genes: I6I11_05355
   Rhea 30559, 30560; MetaNetX MNXR102058

933. Purine-nucleoside phosphorylase (Guanosine)
   Guanosine + Phosphate -> Guanine + Alpha-D-Ribose 1-phosphate  (default)
   Genes: I6I11_05175

934. Adenylate kinase (Inorganic triphosphate), EC 2.7.4.3
   AMP + Inorganic triphosphate <-> ADP + Diphosphate  (default)
   Genes: I6I11_11640
   MetaNetX MNXR95451

935. Inorganic triphosphatase, EC 3.6.1.25
   H2O + Inorganic triphosphate -> H+ + Phosphate + Diphosphate  (default)
   Genes: I6I11_10890
   Rhea 14157, 14158; KEGG R00138; MetaNetX MNXR103069

936. Oxygen transport via diffusion (extracellular to periplasm)
   O2 (o2_e) <-> O2 (o2_p)  (default)
   Genes: none (spontaneous)
   MetaNetX MNXR102090

937. O2 transport via diffusion (periplasm)
   O2 (o2_p) <-> O2 (o2_c)  (default)
   Genes: none (spontaneous)
   MetaNetX MNXR102090

938. Octanoate transport via diffusion (extracellular to periplasm)
   Octanoate (n-C8:0) (octa_e) <-> Octanoate (n-C8:0) (octa_p)  (default)
   Rhea 29759, 29760; MetaNetX MNXR99126

939. Fatty-acid-CoA ligase (octanoate transport via vectoral Co-A coupling)
   ATP + CoA + H+ + Octanoate (n-C8:0) -> AMP + H+ + Octanoyl-CoA (n-C8:0CoA) + Diphosphate  (default)
   Genes: I6I11_10825 or I6I11_10835
   Rhea 51824, 51825; MetaNetX MNXR99206

940. Acyl-CoA dehydrogenase (octanoyl-CoA), EC 1.3.99.3
   NAD+ + Octanoyl-CoA (n-C8:0CoA) <-> H+ + NADH + Trans-Oct-2-enoyl-CoA  (default)
   MetaNetX MNXR95310

941. Fatty-acid-CoA thioesterase (octanoate)
   H2O + Octanoyl-CoA (n-C8:0CoA) -> CoA + H+ + Octanoate (n-C8:0)  (default)
   Genes: I6I11_03225
   Rhea 30143, 30144; MetaNetX MNXR99140

942. ODH2E
   2 Oxoadipate + CoA + NAD+ -> CO2 + Glutaryl-CoA mitochondria + NADH  (default)

943. 2-oxoisovalerate dehydrogenase (acylating; 3-methyl-2-oxopentanoate), EC 1.2.1.25
   (S)-3-Methyl-2-oxopentanoate + CoA + NAD+ -> 2-Methylbutanoyl-CoA + CO2 + NADH  (default)
   Rhea 30907, 30908; MetaNetX MNXR102174

944. Acyl CoA dehydrogenase  2 methylbutnoyl CoA, EC 1.3.99.2
   2 2-Methylbutanoyl-CoA + O2 -> 2 Trans-2-Methylbut-2-enoyl-CoA + 2 H2O  (default)
   MetaNetX MNXR95309

945. OPET decarboxylase
   5-Carboxy-2-oxohept-3-enedioate + H+ -> 2-Hydroxyhepta-2-4-dienedioate + CO2  (default)
   Genes: I6I11_08970
   MetaNetX MNXR142617

946. 2hh24dd hydratase
   2-Hydroxyhepta-2-4-dienedioate + H2O -> 4-Hydroxy-2-ketopimelate  (default)
   Genes: I6I11_08950
   MetaNetX MNXR94799

947. 4h2kpi Lyase, EC 4.1.2.52
   4-Hydroxy-2-ketopimelate -> Pyruvate + Succinic semialdehyde  (default)
   Genes: I6I11_08945
   Rhea 25788, 25789; KEGG R01645; MetaNetX MNXR95000

948. 2hh24dd hydratase
   2-Hydroxyhepta-2-4-dienedioate + H2O -> 2,4-Dihydroxyhept-2-enedioate  (default)
   Genes: I6I11_08950
   MetaNetX MNXR137939

949. 2-hydroxyhepta-2,4-diene-1,7-dioate isomerase
   2-Hydroxyhepta-2-4-dienedioate <-> 2-Oxohept-3-ene-1,7-dioate  (default)
   Genes: I6I11_08970
   MetaNetX MNXR143163

950. 5 carboxy 2 oxohept 3 enedioate decarboxylation
   5-Carboxy-2-oxohept-3-enedioate + H+ -> 2-Hydroxyhepta-2-4-dienedioate + CO2  (default)
   Genes: I6I11_08970
   MetaNetX MNXR142617

951. Ring 1,2-phenylacetyl-CoA epoxidase (NADPH)
   H+ + NADPH + O2 + Phenylacetyl-CoA -> H2O + NADP+ + Ring 1,2-epoxyphenylacetyl-CoA  (default)
   Genes: (I6I11_08665 and I6I11_08675 and I6I11_08680 and I6I11_08660) or (I6I11_08665 and I6I11_08670 and I6I11_08675 and I6I11_08680 and I6I11_08660)
   MetaNetX MNXR102314

952. Ring 1,2-epoxyphenylacetyl-CoA isomerase (oxepin-CoA forming)
   Ring 1,2-epoxyphenylacetyl-CoA <-> 2-oxepin-2(3H)-ylideneacetyl-CoA  (default)
   MetaNetX MNXR103993

953. Oxepin-CoA hydrolase/ 3-oxo-5,6-dehydrosuberyl-CoA semialdehyde dehydrogenase (NADP+)
   2-oxepin-2(3H)-ylideneacetyl-CoA + 2 H2O + NADP+ -> 3-oxo-5,6-dehydrosuberyl-CoA + 2 H+ + NADPH  (default)
   Genes: I6I11_08735
   Rhea 34875, 34876; MetaNetX MNXR102240

954. 3-oxo-5,6-dehydrosuberyl-CoA thiolase, EC 2.3.1.223
   3-oxo-5,6-dehydrosuberyl-CoA + CoA -> 2,3-dehydroadipyl-CoA + Acetyl-CoA  (default)
   Genes: I6I11_08690
   Rhea 34439, 34440; MetaNetX MNXR102241

955. 2,3-dehydroadipyl-CoA hydratase, EC 4.2.1.17
   2,3-dehydroadipyl-CoA + H2O <-> (3S)-3-Hydroxyadipyl-CoA  (default)
   Genes: I6I11_08685 or I6I11_08695
   Rhea 34863, 34864; MetaNetX MNXR97357

956. 3-hydroxyadipyl-CoA dehydrogenase
   (3S)-3-Hydroxyadipyl-CoA -> Hydrogen + 3-Oxoadipyl-CoA  (default)
   Genes: I6I11_08685 and I6I11_08700
   MetaNetX MNXR100554

957. Phenylacetyl-CoA oxygenase/reductase
   Hydrogen + O2 + Phenylacetyl-CoA -> 1,2-Dihydroxy-1,2-dihydrophenylacetyl-CoA  (default)
   Genes: I6I11_08665 and I6I11_08670 and I6I11_08680 and I6I11_08660
   MetaNetX MNXR102613

958. 1,2-Dihydroxy-1,2-dihydrophenylacetyl-CoA Hydratase/Isomerase/Ketothiolase complex
   1,2-Dihydroxy-1,2-dihydrophenylacetyl-CoA + CoA + 2 H2O -> (3S)-3-Hydroxyadipyl-CoA + Acetyl-CoA + Hydrogen + H+  (default)
   Genes: I6I11_08690 and I6I11_08735
   MetaNetX MNXR97429

959. Phenylacetyl-CoA thioesterase
   H2O + Phenylacetyl-CoA -> CoA + H+ + Phenylacetic acid  (default)
   Genes: I6I11_08655

960. Pyridoxine 5'-phosphate oxidase (anaerboic
   NAD+ + Pyridoxine 5'-phosphate -> H+ + NADH + Pyridoxal 5'-phosphate  (default)
   MetaNetX MNXR102437

961. Phenylethanol transport difusion
   Phenylethyl alcohol (pea_e) <-> Phenylethyl alcohol (pea_p)  (default)

962. Penicillin transport via outer membrane porin
   Penicillin G C16H18N2O4S (peng_e) <-> Penicillin G C16H18N2O4S (peng_p)  (default)
   MetaNetX MNXR102484

963. Heme transport
   Protoheme C34H30FeN4O4 (pheme_e) <-> Protoheme C34H30FeN4O4 (pheme_c)  (default)
   Genes: I6I11_07990 or I6I11_09990
   MetaNetX MNXR102625

964. Heme ton dependend transport system  extracellular to periplasm
   H+ (h_p) + Protoheme C34H30FeN4O4 (pheme_e) -> H+ (h_c) + Protoheme C34H30FeN4O4 (pheme_p)  (default)

965. Protoheme transport via ABC system  periplasm to cytosol
   ATP + H2O + Protoheme C34H30FeN4O4 -> ADP + H+ + Protoheme C34H30FeN4O4 + Phosphate  (default)
   Genes: I6I11_09560 and I6I11_09565 and I6I11_09570

966. PHEabc
   ATP + H2O + L-Phenylalanine -> ADP + H+ + L-Phenylalanine + Phosphate  (default)
   Genes: I6I11_02985 or I6I11_02990

967. PIMEtr
   Pimelate (pime_e) -> Pimelate (pime_c)  (default)
   MetaNetX MNXR102846

968. Phosphate transport via ABC system, EC 3.6.3.27
   ATP + H2O + Phosphate -> ADP + H+ + 2 Phosphate  (default)
   Genes: I6I11_03105 or I6I11_12385 or I6I11_06625 or (I6I11_06630 and I6I11_06635) or (I6I11_06630 and I6I11_06640) or (I6I11_06630 and I6I11_06635 and I6I11_06640)
   Rhea 24440, 24441; MetaNetX MNXR102870

969. Phosphate transport in via three Na+ symporter (periplasm)
   3 Sodium (na1_p) + Phosphate (pi_p) -> 3 Sodium (na1_c) + Phosphate (pi_c)  (default)
   MetaNetX MNXR102874

970. Pantothenate reversible transport via proton symport
   H+ (h_e) + (R)-Pantothenate (pnto__R_e) -> H+ (h_c) + (R)-Pantothenate (pnto__R_c)  (default)
   Genes: I6I11_13435
   MetaNetX MNXR103053

971. Inorganic diphosphatase, EC 3.6.1.1
   H2O + Diphosphate -> H+ + 2 Phosphate  (default)
   Genes: I6I11_07040 or I6I11_10890 or I6I11_00560
   Rhea 24576, 24577; KEGG R00004; MetaNetX MNXR100808

972. Propionate transport via diffusion
   Propionate (n-C3:0) (ppa_e) <-> Propionate (n-C3:0) (ppa_p)  (default)
   MetaNetX MNXR103094

973. H+/Propionate symporter (periplasm)
   H+ (h_p) + Propionate (n-C3:0) (ppa_p) -> H+ (h_c) + Propionate (n-C3:0) (ppa_c)  (default)
   Genes: I6I11_13435
   MetaNetX MNXR103092

974. Na+/Propionate symporter (periplasm)
   Sodium (na1_p) + Propionate (n-C3:0) (ppa_p) -> Sodium (na1_c) + Propionate (n-C3:0) (ppa_c)  (default)
   Genes: I6I11_13435 or I6I11_01225
   MetaNetX MNXR103093

975. Polyphosphate kinase
   ATP + Phosphate -> ADP + Diphosphate  (default)
   Genes: I6I11_00450

976. Polyphosphate kinase
   ATP + Diphosphate -> ADP + Inorganic triphosphate  (default)
   Genes: I6I11_00450

977. Protoporphyrinogen oxidase (aerobic), EC 1.3.3.4
   1.5 O2 + Protoporphyrinogen IX -> 3 H2O + Protoporphyrin  (default)
   Genes: I6I11_10960 or I6I11_01430
   MetaNetX MNXR103128

978. FCLT2
   Iron(II) mycobactin T + Protoporphyrin + 4 H+ -> Mycobactin T + Protoheme C34H30FeN4O4  (default)
   Genes: I6I11_02365
   MetaNetX MNXR99472

979. L-Prolinylglycine transport via diffusion (extracellular to periplasm)
   L-Prolinylglycine (progly_e) <-> L-Prolinylglycine (progly_p)  (default)
   MetaNetX MNXR103191

980. L-Prolinylglycine (Pro-Gly) transport via ABC system (periplasm)
   ATP + H2O + L-Prolinylglycine -> ADP + H+ + Phosphate + L-Prolinylglycine  (default)
   Genes: (I6I11_10385 and I6I11_05580) or (I6I11_05585 and I6I11_05590) or (I6I11_05585 and I6I11_05590 and I6I11_05580)
   MetaNetX MNXR103190

981. Aminopeptidase (pro-gly)
   H2O + L-Prolinylglycine -> Glycine + L-Proline  (default)
   Genes: I6I11_04860
   Rhea 28799, 28800; MetaNetX MNXR95829

982. Tripeptide Opp3 transport
   ATP + H2O + Proline-histidine-glutamine tripeptide -> ADP + H+ + Phosphate + Proline-histidine-glutamine tripeptide  (default)

983. Aminopeptidase
   H2O + Proline-histidine-glutamine tripeptide -> L-Glutamate + L-Histidine + L-Proline + H+  (default)
   Genes: I6I11_03005

984. L-proline transport via ABC system
   ATP + H2O + L-Proline -> ADP + H+ + Phosphate + L-Proline  (default)
   Genes: I6I11_02985 or I6I11_02990 or (I6I11_07305 and I6I11_07310 and I6I11_07315 and I6I11_07320)
   Rhea 29815, 29816; MetaNetX MNXR103210

985. L proline reversible transport via proton symport
   H+ (h_e) + L-Proline (pro__L_e) -> H+ (h_c) + L-Proline (pro__L_c)  (default)
   Genes: I6I11_01225
   Rhea 28963, 28964; MetaNetX MNXR103211

986. Na+/Proline-L symporter
   Sodium (na1_e) + L-Proline (pro__L_e) -> Sodium (na1_c) + L-Proline (pro__L_c)  (default)
   Genes: I6I11_01225
   Rhea 28967, 28968; MetaNetX MNXR103197

987. L-proline transport via diffusion (extracellular to periplasm)
   L-Proline (pro__L_e) <-> L-Proline (pro__L_p)  (default)
   MetaNetX MNXR103213

988. L-proline transport via ABC system (periplasm)
   ATP + H2O + L-Proline -> ADP + H+ + Phosphate + L-Proline  (default)
   Genes: I6I11_03840
   Rhea 29815, 29816; MetaNetX MNXR103210

989. Na+/Proline-L symporter (periplasm)
   Sodium (na1_p) + L-Proline (pro__L_p) -> Sodium (na1_c) + L-Proline (pro__L_c)  (default)
   Genes: I6I11_01225
   Rhea 28967, 28968; MetaNetX MNXR103197

990. Putrescine transport via ABC system, EC 3.6.3.31
   ATP + H2O + Putrescine -> ADP + H+ + Phosphate + Putrescine  (default)
   Genes: I6I11_10855 or I6I11_10990 or I6I11_03410
   Rhea 29995, 29996; MetaNetX MNXR103338

991. Putrescine transport via diffusion (extracellular to periplasm)
   Putrescine (ptrc_e) <-> Putrescine (ptrc_p)  (default)
   MetaNetX MNXR103339

992. Putrescine transport via ABC system (periplasm), EC 3.6.3.31
   ATP + H2O + Putrescine -> ADP + H+ + Phosphate + Putrescine  (default)
   Genes: I6I11_07185 or I6I11_06105
   Rhea 29995, 29996; MetaNetX MNXR103338

993. Putrescine transport in via proton symport
   H+ (h_p) + Putrescine (ptrc_p) -> H+ (h_c) + Putrescine (ptrc_c)  (default)
   Genes: I6I11_12865
   Rhea 28891, 28892; MetaNetX MNXR103340

994. Pyruvate transport via diffusion (extracellular to periplasm)
   Pyruvate (pyr_e) <-> Pyruvate (pyr_p)  (default)
   MetaNetX MNXR103384

995. Pyruvate reversible transport via proton symport (periplasm)
   H+ (h_p) + Pyruvate (pyr_p) -> H+ (h_c) + Pyruvate (pyr_c)  (default)
   Genes: I6I11_13435
   MetaNetX MNXR103385

996. Pyruvate transport via sodium symport
   Sodium (na1_p) + Pyruvate (pyr_p) -> Sodium (na1_c) + Pyruvate (pyr_c)  (default)
   Genes: I6I11_13435
   MetaNetX MNXR103387

997. Raffinose transport in via proton symport
   H+ (h_e) + Raffinose (raffin_e) -> H+ (h_c) + Raffinose (raffin_c)  (default)
   MetaNetX MNXR103416

998. Raffinose hydrolyzing enzyme, EC 3.2.1.26
   H2O + Raffinose -> D-Fructose + Melibiose  (default)
   Genes: I6I11_11455
   MetaNetX MNXR143330

999. Melibiose transport in via antiport (periplasm)
   H+ (h_p) + Melibiose (melib_c) -> H+ (h_c) + Melibiose (melib_p)  (default)
   Genes: I6I11_12190
   MetaNetX MNXR138588

1000. R 3 Hydroxy acid transport diffusion C141  extracellularperiplasm
   3 hydroxy cis myristol 7 en (R_3hcmrs7e_p) <-> 3 hydroxy cis myristol 7 en (R_3hcmrs7e_e)  (default)

1001. Riboflavin transport in via proton symport
   H+ (h_e) + Riboflavin (ribflv_e) -> H+ (h_c) + Riboflavin (ribflv_c)  (default)
   Genes: I6I11_02320
   MetaNetX MNXR104030

1002. Salmochelin S4 Fe III transport via ton system extracellular
   H+ (h_p) + Salmochelin-S4-Fe-III (salchs4fe_e) -> H+ (h_c) + Salmochelin-S4-Fe-III (salchs4fe_p)  (default)
   MetaNetX MNXR104258

1003. Salmochelin S4 Fe III transport via ABC system periplasm
   ATP + H2O + Salmochelin-S4-Fe-III -> ADP + H+ + Phosphate + Salmochelin-S4-Fe-III  (default)
   Genes: (I6I11_12170 and I6I11_12180) or (I6I11_12170 and I6I11_07380 and I6I11_12180)
   MetaNetX MNXR104256

1004. Salmochelin S4 Fe III reduction Fe III unloading
   Reduced FMN + 2 Salmochelin-S4-Fe-III -> 2 Fe2+ + FMN C17H19N4O9P + 2 Salmochelin-S4  (default)
   MetaNetX MNXR104254

1005. Salmochelin S4 transport via ABC system periplasm
   ATP + H2O + Salmochelin-S4 -> ADP + H+ + Phosphate + Salmochelin-S4  (default)
   Genes: I6I11_02700
   MetaNetX MNXR104260

1006. Salmochelin S4 transport secretion periplasm
   H+ (h_p) + Salmochelin-S4 (salchs4_p) -> H+ (h_c) + Salmochelin-S4 (salchs4_e)  (default)
   MetaNetX MNXR104261

1007. SALCt
   Salicylate (salc_e) <-> Salicylate (salc_c)  (default)

1008. SAOR
   Diacetyl + NADH + H+ -> S-acetoin + NAD+  (default)
   Genes: I6I11_05885

1009. D-sorbitol transport via PEP:Pyr PTS
   Phosphoenolpyruvate + D-Sorbitol -> Pyruvate + D-Sorbitol 6-phosphate  (default)
   Genes: I6I11_03765 and I6I11_03780
   MetaNetX MNXR104290

1010. D sorbitol transport in via proton symport
   H+ (h_e) + D-Sorbitol (sbt__D_e) -> H+ (h_c) + D-Sorbitol (sbt__D_c)  (default)
   MetaNetX MNXR104291

1011. SELt
   Selenate (sel_e) <-> Selenate (sel_c)  (default)

1012. Selenate adenylyltransferase, EC 2.7.7.4
   ATP + H+ + Selenate -> Adenylylselenate + Diphosphate  (default)
   MetaNetX MNXR104310

1013. Adenylyl-selenate kinase, EC 2.7.1.25
   Adenylylselenate + ATP -> 3'-Phosphoadenylylselenate + ADP + H+  (default)
   MetaNetX MNXR95491

1014. Selenate transport via diffusion (extracellular to periplasm)
   Selenate (sel_e) <-> Selenate (sel_p)  (default)
   Rhea 34887, 34888; MetaNetX MNXR104327

1015. Selenatenate transport via ABC system (periplasm)
   ATP + H2O + Selenate -> ADP + H+ + Phosphate + Selenate  (default)
   Genes: I6I11_08595 or I6I11_10855

1016. Selenate transport via proton symport (periplasm)
   2 H+ (h_p) + Selenate (sel_p) -> 2 H+ (h_c) + Selenate (sel_c)  (default)
   Genes: I6I11_08595
   MetaNetX MNXR104328

1017. Tripeptide transport
   ATP + H2O + Serine-glutamine-glycine tripeptide -> ADP + H+ + Phosphate + Serine-glutamine-glycine tripeptide  (default)
   Genes: I6I11_05890

1018. Aminopeptidase
   H2O + Serine-glutamine-glycine tripeptide -> L-Glutamate + Glycine + L-Serine + H+  (default)
   Genes: I6I11_03005

1019. L-serine transport via ABC system
   ATP + H2O + L-Serine -> ADP + H+ + Phosphate + L-Serine  (default)
   Genes: I6I11_02985 or I6I11_02990
   MetaNetX MNXR104351

1020. L serine reversible transport via proton symport
   H+ (h_e) + L-Serine (ser__L_e) -> H+ (h_c) + L-Serine (ser__L_c)  (default)
   Genes: I6I11_12810
   Rhea 28887, 28888; MetaNetX MNXR104352

1021. L-serine transport via diffusion (extracellular to periplasm)
   L-Serine (ser__L_e) <-> L-Serine (ser__L_p)  (default)
   Rhea 35031, 35032; MetaNetX MNXR104354

1022. L-serine reversible transport via proton symport (periplasm)
   H+ (h_p) + L-Serine (ser__L_p) -> H+ (h_c) + L-Serine (ser__L_c)  (default)
   Genes: I6I11_03675 or I6I11_13265
   Rhea 28887, 28888; MetaNetX MNXR104352

1023. SKMt2
   H+ (h_e) + Shikimate (skm_e) -> H+ (h_c) + Shikimate (skm_c)  (default)
   Genes: I6I11_08640
   Rhea 28971, 28972; MetaNetX MNXR104393

1024. Shikimate transport via diffusion (extracellular to periplasm)
   Shikimate (skm_e) <-> Shikimate (skm_p)  (default)
   MetaNetX MNXR104394

1025. Shikimate transport in via proton symport (periplasm)
   H+ (h_p) + Shikimate (skm_p) -> H+ (h_c) + Shikimate (skm_c)  (default)
   Genes: I6I11_08640 or I6I11_08975
   Rhea 28971, 28972; MetaNetX MNXR104393

1026. Selenite transport via diffusion (extracellular to periplasm)
   Selenite (slnt_e) <-> Selenite (slnt_p)  (default)
   Rhea 34891, 34892; MetaNetX MNXR104325

1027. Selenite ABC transporter (periplasm)
   ATP + H2O + Selenite -> ADP + H+ + Phosphate + Selenite  (default)
   Genes: I6I11_08595

1028. Selenite transport via proton symport (periplasm)
   H+ (h_p) + Selenite (slnt_p) -> H+ (h_c) + Selenite (slnt_c)  (default)
   Genes: I6I11_08595
   MetaNetX MNXR104445

1029. Sulfite transport via diffusion (extracellular to periplasm)
   Sulfite (so3_e) <-> Sulfite (so3_p)  (default)
   MetaNetX MNXR104460

1030. Sulfite transport via ABC system (periplasm)
   ATP + H2O + Sulfite -> ADP + H+ + Phosphate + Sulfite  (default)
   Genes: I6I11_08595
   MetaNetX MNXR104458

1031. Sulfate transport in via proton symport
   H+ (h_e) + Sulfate (so4_e) -> H+ (h_c) + Sulfate (so4_c)  (default)
   Genes: I6I11_09605
   Rhea 28574, 28575; MetaNetX MNXR104466

1032. Sulfate transport via diffusion (extracellular to periplasm)
   Sulfate (so4_e) <-> Sulfate (so4_p)  (default)
   Rhea 34983, 34984; MetaNetX MNXR104469

1033. Sulfate transport via ABC system (periplasm), EC 3.6.3.25
   ATP + H2O + Sulfate -> ADP + H+ + Phosphate + Sulfate  (default)
   Genes: I6I11_08595
   Rhea 10192, 10193; MetaNetX MNXR104655

1034. Succinate transport via proton symport
   H+ (h_e) + Succinate (succ_e) -> H+ (h_c) + Succinate (succ_c)  (default)
   Genes: I6I11_01510
   MetaNetX MNXR104622

1035. Sucrose transport in via proton symport
   H+ (h_e) + Sucrose (sucr_e) -> H+ (h_c) + Sucrose (sucr_c)  (default)
   MetaNetX MNXR104640

1036. Sucrose transport via PEP:Pyr PTS
   Phosphoenolpyruvate + Sucrose -> Pyruvate + Sucrose 6-phosphate  (default)
   Genes: I6I11_11450 or (I6I11_03765 and I6I11_03780)
   MetaNetX MNXR104643

1037. Sulfate transport via ABC system, EC 3.6.3.25
   ATP + H2O + Sulfate -> ADP + H+ + Phosphate + Sulfate  (default)
   Genes: I6I11_08595
   Rhea 10192, 10193; MetaNetX MNXR104655

1038. Sulfur diffusion
   Sulfur (s_e) <-> Sulfur (s_c)  (default)
   Genes: none (spontaneous)
   MetaNetX MNXR138845

1039. DTBTST
   2 S-Adenosyl-L-methionine + Dethiobiotin + Sulfur -> Biotin + 2 5'-Deoxyadenosine + 2 L-Methionine  (default)
   Genes: I6I11_09535

1040. 5'-deoxyadenosine nuclosidase
   5'-Deoxyadenosine + H2O -> 5'-deoxyribose + Adenine  (default)
   Rhea 29859, 29860; MetaNetX MNXR95069

1041. 5-Deoxy-D-ribose transport by diffusion
   5'-deoxyribose (5drib_c) -> 5'-deoxyribose (5drib_e)  (default)

1042. Triacylglycerol lipase  extracellular hexadecanoate
   H2O + Triacylglycerol hexadecanoate -> 1,2-Diacyl-sn-glycerol (dihexadecanoyl, n-C16:0) + H+ + Hexadecanoate (n-C16:0)  (default)
   Genes: I6I11_09580

1043. Diacyl sn glycerol lipase  extracellular hexadecanoate
   1,2-Diacyl-sn-glycerol (dihexadecanoyl, n-C16:0) + H2O -> 1 Acyl sn glycerol hexadecanoate + H+ + Hexadecanoate (n-C16:0)  (default)
   Genes: I6I11_09580

1044. Acylglycerol lipase  extracellular hexadecanoate
   1 Acyl sn glycerol hexadecanoate + H2O -> Glycerol + H+ + Hexadecanoate (n-C16:0)  (default)
   Genes: I6I11_09580

1045. Hexadecanoate transport via facilitated irreversible diffusion (extracellular to periplasm)
   Hexadecanoate (n-C16:0) (hdca_e) -> Hexadecanoate (n-C16:0) (hdca_p)  (default)
   Rhea 45256, 45257; MetaNetX MNXR99101

1046. Fatty-acid-CoA ligase (hexadecanoate transport via vectoral Co-A coupling)
   ATP + CoA + H+ + Hexadecanoate (n-C16:0) -> AMP + H+ + Palmitoyl-CoA (n-C16:0CoA) + Diphosphate  (default)
   Genes: I6I11_10825 or I6I11_10835
   Rhea 51716, 51717; MetaNetX MNXR99155

1047. Triacylglycerol lipase  extracellular octadecanoate
   H2O + Triacylglycerol octadecanoate -> 1,2-Diacyl-sn-glycerol (dioctadecanoyl, n-C18:0) + H+ + Octadecanoate (n-C18:0)  (default)
   Genes: I6I11_09580

1048. Diacyl sn glycerol lipase  extracellular octadecanoate
   1,2-Diacyl-sn-glycerol (dioctadecanoyl, n-C18:0) + H2O -> 1 Acyl sn glycerol octadecanoate + H+ + Octadecanoate (n-C18:0)  (default)
   Genes: I6I11_09580

1049. Acylglycerol lipase  extracellular octadecanoate
   1 Acyl sn glycerol octadecanoate + H2O -> Glycerol + H+ + Octadecanoate (n-C18:0)  (default)
   Genes: I6I11_09580

1050. Triacylglycerol lipase  extracellular nC181d9
   H2O + Triacylglycerol nC181d9 -> 1 2 Diacyl sn glycerol nC181d9 + H+ + Octadecenoate (n-C18:1)  (default)
   Genes: I6I11_09580

1051. Diacyl sn glycerol lipase  extracellular nC181d9
   1 2 Diacyl sn glycerol nC181d9 + H2O -> 1 Acyl sn glycerol nC181d9 + H+ + Octadecenoate (n-C18:1)  (default)
   Genes: I6I11_09580

1052. Acylglycerol lipase  extracellular nC181d9
   1 Acyl sn glycerol nC181d9 + H2O -> Glycerol + H+ + Octadecenoate (n-C18:1)  (default)
   Genes: I6I11_09580

1053. Triacylglycerol lipase  extracellular nC181d9d12
   H2O + Triacylglycerol nC182d9d12 -> 1 2 Diacyl sn glycerol nC182d9d12 + H+ + Linoleic acid (all cis C18:2) n-6  (default)
   Genes: I6I11_09580

1054. Diacyl sn glycerol lipase  extracellular nC181d9d12
   1 2 Diacyl sn glycerol nC182d9d12 + H2O -> 1 Acyl sn glycerol nC182d9d12 + H+ + Linoleic acid (all cis C18:2) n-6  (default)
   Genes: I6I11_09580

1055. Acylglycerol lipase  extracellular nC181d9d12
   1 Acyl sn glycerol nC182d9d12 + H2O -> Glycerol + H+ + Linoleic acid (all cis C18:2) n-6  (default)
   Genes: I6I11_09580

1056. D-tartrate transport via proton symport (3 H) (periplasm)
   3 H+ (h_p) + D-tartrate (tartr__D_p) -> 3 H+ (h_c) + D-tartrate (tartr__D_c)  (default)
   Genes: I6I11_02710
   MetaNetX MNXR104725